Combined transcriptome and metabolome analysis of Nerium indicum L. elaborates the key pathways that are activated in response to witches’ broom disease
Combined transcriptome and metabolome analysis of Nerium indicum L. elaborates the key pathways that are activated in response to witches’ broom disease. Shengjie Wang, et al. BMC Plant Biol. 2022;22:291. PMC9199210, F5

Differential regulation of MAPK signaling-plant pathway in A) NOHP vs NOWP and B) NOHS vs NOWS). The red, green, and blue color indicates increased, decreased, and increased/decreased expression of the respective genes in the given pathways. Where NOWS, NOHS, NOWP, and NOHP represent diseased stem tip, healthy stem tip, diseased phloem, and healthy phloem of N. indicum. Permissions to use the KEGG pathway map was taken from the Kanehisa Laboratories (https://www.kanehisa.jp/)
